Candidate Homo sapiens genes, from OCR of the figure and alias matching: ADIPOR1, ADIPOR2, PPARA

Caption: Main signaling pathways of adiponectin in healthy liver. AdipoR1 activates AMPK pathway, whereas AdipoR2 activates peroxisome proliferator-activated receptor α (PPARα). Connections between AdipoR1/AdipoR2 signaling, TNFα, ceramide, and oxidative stress are described in the text. The final biological effects of each signaling pathway are shown following the yellow arrows. Abbreviations: ACC, Acetyl-CoA carboxylase; ACO, Acyl CoA oxidase; AdipoR1, Adiponectin receptor 1; AdipoR2, Adiponectin receptor 2; AMPK, AMP-activated protein kinase; APPL1, adaptor protein phosphotyrosine interaction, pH domain, and leucine zipper containing 1; fAd, full-length adiponectin; gAd, globular adiponectin; G6Pase, glucose 6-phosphatase; LKB1, liver kinase B1; PEPCK, phosphoenolpyruvate carboxykinase; PPARα, peroxisome proliferator-activated receptor α; SCREB-P1c, sterol regulatory element binding protein 1c; TNFα, tumor necrosis factor α.
Paper: Adiponectin Signaling Pathways in Liver Diseases. Tania Gamberi, et al. Biomedicines. 2018 Jun;6(2):52. PMC6027295, Figure 1
Pathway figure: Main signaling pathways of adiponectin in healthy liver
